References for The Small Polypeptide Toxin (AapA1) Family (TC 1.C.133)

Nonin-Lecomte, S., L. Fermon, B. Felden, and M.L. Pinel-Marie. (2021). Bacterial Type I Toxins: Folding and Membrane Interactions. Toxins (Basel) 13:.